Curated chemical-gene interactions, Comparative Toxicogenomics Database
Organism: organism not stated

The compound results in decreased activity of protein:
- POLA1, POLD1, POLE (PMID 14975937)

Effects on cell and tissue processes:
- the compound affects cell cycle, in Neuroglia, Cell Line, Tumor (PMID 16685452)
- the compound results in decreased cell cycle (PMID 1903691, 2153561)

Compound: Aphidicolin (MeSH D016590)
